CellML model, repository biosimulations/biosimulations-physiome: A Model for Circadian Rhythms in Drosophila Incorporating the Formation of a Complex between the PER and TIM Proteins

Publication: PMID 9486845

This is an import for the model "leloup_1998a_1.1model.cellml". It is used to define a reoccuring structure within the model and may be used for multiple equations in the model. This file is known to run only in OpenCell in conjunction with the base file.

Component interface
  values: M = M_init nanomolar
  d(M)/dtime = v_s * K_I^n / (K_I^n + C_N^n) - v_m * M / (K_m + M) - k_d * M